MAT2B (Homo sapiens): relations recorded in PathBank
The pairs below are inferred automatically from reactions and complexes. Any citations are for those, not for the pair itself.

MAT2B catalyses a step that follows the step catalysed by ACSS2; ATP5F1A; ATP5F1B; ATP5F1C; ATP5F1D; ATP5F1E; ATP5MC2; ATP5PB; BST1; DBH; ENPP1; ITPK1; MT-ATP6; NME6; NMNAT2; PIK3CA; PKLR; PRPS1L1; SLC27A5.
MAT2B catalyses a step that precedes the step catalysed by ACSS2; AS3MT [PMID 9175157, 10514445, 10644686, 12163696, 16407288]; ASMT [PMID 7989373, 8397829, 8574683, 9175157, 10514445, 10644686 and 2 more]; CARNMT1 [PMID 9175157, 10514445, 10644686, 12163696, 23705015, 24137022 and 1 more]; COMT [PMID 1847521, 6693904, 7057187, 7082642, 7703232, 8968737 and 10 more]; G6PC1; GAMT [PMID 2001229, 8651275, 9175157, 10514445, 10644686, 12163696]; HNMT [PMID 7943261, 8145732, 9175157, 10514445, 10644686, 11566133 and 2 more]; INMT [PMID 2897456, 3350800, 9175157, 10514445, 10552930, 10644686 and 1 more]; NMNAT2; NNMT [PMID 8182091, 8575745, 9175157, 10514445, 10644686, 12163696 and 3 more]; PNMT [PMID 3372503, 9175157, 10514445, 10644686, 11900856, 12163696 and 1 more]; PRMT3 [PMID 9175157, 9642256, 10514445, 10644686, 10899106, 12163696 and 2 more]; QPRT; TPMT [PMID 657528, 2585022, 2758725, 4304985, 7682415, 8316220 and 18 more]; TYMP.